Organism: Oryza sativa
Source: GreenCells
Tissue: root

Markers from single-cell data (lncRNA) (63):
- XLOC_000835
- XLOC_001613
- XLOC_001532
- OSAT_LNC000625
- XLOC_001851
- OSAT_LNC001491
- XLOC_000451
- OSAT_LNC001731
- XLOC_000829
- XLOC_001496
- XLOC_000028
- OSAT_LNC000157
- OSAT_LNC001233
- OSAT_LNC001578
- OSAT_LNC000870
- OSAT_LNC000659
- XLOC_002109
- XLOC_002350
- LOC_Os12r26473
- OSAT_LNC000109
- OSAT_LNC000345
- OSAT_LNC000478
- LOC_Os04r08075
- XLOC_000710
- OSAT_LNC000892
- XLOC_000817
- OSAT_LNC000656
- LOC_Os04r24515
- OSAT_LNC000997
- OSAT_LNC001993
- OSAT_LNC000993
- OSAT_LNC001812
- XLOC_000105
- OSAT_LNC000021
- OSAT_LNC000102
- OSAT_LNC000108
- LOC_Os08r19123
- OSAT_LNC000858
- XLOC_000934
- OSAT_LNC001991
- OSAT_LNC000813
- XLOC_000058
- OSAT_LNC001563
- OSAT_LNC001481
- LOC_Os01r41043
- OSAT_LNC000432
- XLOC_000995
- XLOC_000098
- OSAT_LNC001919
- XLOC_001309
- OSAT_LNC001271
- XLOC_001358
- OSAT_LNC001135
- OSAT_LNC000524
- OSAT_LNC000162
- OSAT_LNC000163
- XLOC_002234
- OSAT_LNC001335
- OSAT_LNC000862
- XLOC_000843
- XLOC_001043
- XLOC_000734
- OSAT_LNC001451

Cell type: Unknown, root
